EC 1.14.13.241: 5-pyridoxate monooxygenase (BRENDA)
Synonyms: 5-pyridoxate dioxygenase, 5-pyridoxate oxidase, 5-pyridoxic acid oxygenase, 5-pyridoxic-acid oxygenase, compound I oxygenase
KEGG pathways: Vitamin B6 metabolism
MetaCyc pathways: vitamin B6 degradation II

Protein:
- Arthrobacter sp., Arthrobacter sp. Cr7, Pseudomonas sp. [Nelson 1986, Chaiyen 2010]

Natural substrates and products:
- 3-hydroxy-4-hydroxymethyl-2-methylpyridine-5-carboxylate + NADPH + O2 + H3O+ -> 2-(acetamidomethylene)-3-(hydroxymethyl)succinate + NADP+ + H2O (bacterial vitamin B6 degradation pathway); Pseudomonas sp. [Nelson 1986]

Substrates and products:
- 3-hydroxy-2-methylpyridine-5-carboxylic acid + NADH -> 2-[(acetylamino)methylene]succinate + NAD+ + H2O (poorly utilized substrate analoge); Arthrobacter sp., Arthrobacter sp. Cr7 [Nelson 1986]
- 5-pyridoxic acid + NADPH + O2 + H3O+ -> 2-(acetylaminomethylene)succinate + NADP+ + H2O; Pseudomonas sp., Arthrobacter sp., Arthrobacter sp. Cr7 [Nelson 1986]

Cofactors:
- FAD; Pseudomonas sp. [Nelson 1986]
- FAD (one FAD per subunit, FMN or riboflavin do not replace FAD as coenzyme); Arthrobacter sp. [Nelson 1986]
- flavin; Arthrobacter sp. [Chaiyen 2010]
- NADH; Pseudomonas sp., Arthrobacter sp. [Nelson 1986]
- NADPH; Pseudomonas sp., Arthrobacter sp. [Nelson 1986]

KM:
- 0.01 mM for NADPH; Arthrobacter sp. [Nelson 1986]
- 0.036 mM for 5-pyridoxate; Arthrobacter sp. [Nelson 1986]
- 0.125 mM for O2; Arthrobacter sp. [Nelson 1986]

Specific activity:
- 8.5 µmol/min/mg; Pseudomonas sp. [Nelson 1986]

Function:
- metabolism (biodegradation of vitamin B6 in bacteria); Arthrobacter sp. [Chaiyen 2010]

Localisation:
- cytoplasm; Arthrobacter sp. [Nelson 1986]

Subunits:
- monomer (1 * 51000, SDS-PAGE); Arthrobacter sp. [Nelson 1986]
- tetramer (4 * 40000, SDS-PAGE); Pseudomonas sp. [Nelson 1986]

Molecular weight:
- 35000 Da (native enzyme, gel filtration); Arthrobacter sp. [Nelson 1986]
- 39200 Da (native enzyme, sedimentation velocity); Arthrobacter sp. [Nelson 1986]
- 40000 Da (4 * 40000, SDS-PAGE); Pseudomonas sp. [Nelson 1986]
- 51000 Da (SDS-PAGE); Arthrobacter sp. [Nelson 1986]

pH optimum:
- 7-8; Arthrobacter sp. [Nelson 1986]
- 7.5; Arthrobacter sp. [Nelson 1986]

pH range:
- 5.8-8.6; Arthrobacter sp. [Nelson 1986]

Names used:
- 5-pyridoxic acid oxygenase (monooxygenase); Arthrobacter sp. [Chaiyen 2010]
- 5-pyridoxic-acid oxygenase; Arthrobacter sp. [Nelson 1986]
- compound I oxygenase; Pseudomonas sp. [Nelson 1986]

References:
[Nelson 1986] Nelson, M.J.K.; Snell, E.E. Enzymes of vitamin B6 degradation. Purification and properties of 5-pyridoxic-acid oxygenase from Arthrobacter sp (1986), J. Biol. Chem., 261, 15115-15120.
[Chaiyen 2010] Chaiyen, P. Flavoenzymes catalyzing oxidative aromatic ring-cleavage reactions (2010), Arch. Biochem. Biophys., 493, 62-70.